EC 2.8.1.1: thiosulfate sulfurtransferase (BRENDA) (part 3 of 4)

Protein in Pseudomonas aeruginosa: studied in [Westley 1973, Cipollone 2004, Cipollone 2007]; expression in Escherichia coli [Cipollone 2005]
Reaction and mechanism in Pseudomonas aeruginosa: thiosulfate + cyanide = sulfite + thiocyanate + H+ (mechanism) [Westley 1973]
Natural substrates and products in Pseudomonas aeruginosa: thiosulfate + cyanide <=> sulfite + thiocyanate (overview: function of the enzyme in certain bacterial species) [Westley 1973]; thiosulfate + cyanide -> sulfite + thiocyanate (cyanide detoxification by engineered Escherichia coli is feasible under laboratory conditions and suggests that microbial rhodaneses may contribute to cyanide transformation in natural environments) [Cipollone 2005]
Substrates and products in Pseudomonas aeruginosa: alkyl sulfinate + cyanide <=> ? [Westley 1973]; aryl sulfinate + cyanide -> ? [Westley 1973]; no substrates: dithiols which oxidize to cyclic disulfides having more than 5 ring members, i.e. larger than the dithiolane ring of oxidized lipoate [Westley 1973]; thiosulfate + borohydride -> ? [Westley 1973]; thiosulfate + cyanide <=> sulfite + thiocyanate [Westley 1973]; thiosulfate + dithionite -> ? [Westley 1973]; thiosulfate + sulfite <=> sulfite + thiosulfate [Westley 1973]; thiosulfonate + cyanide -> ? [Westley 1973]; thiosulfate + cyanide -> sulfite + thiocyanate [Cipollone 2004, Cipollone 2005]
Inhibitors (-) in Pseudomonas aeruginosa: CN- [Westley 1973]; dithioerythritol [Westley 1973]; dithiothreitol [Westley 1973]; SO32- [Westley 1973]
KM in Pseudomonas aeruginosa: 1 mM for thiosulfate (25°C, pH 7.3) [Cipollone 2004]; 7.4 mM for thiosulfate (25°C, pH 8.6) [Cipollone 2004]; 14 mM for cyanide (25°C, pH-independent) [Cipollone 2004]
Specific activity in Pseudomonas aeruginosa: 816 µmol/min/mg (pH 7.3, 25°C) [Cipollone 2005]
Localisation in Pseudomonas aeruginosa: cytoplasm (about 95% of enzyme) [Cipollone 2005]; periplasm (about 5% of enzyme) [Cipollone 2005]; cytoplasm (constituve expression with moderate down-regulation in stationary phase) [Cipollone 2007]
Variants in Pseudomonas aeruginosa: expression of enzyme in Escherichia coli results in increased resistance to 5 mM cyanide [Cipollone 2005]; growth of an enzyme deletion mutant is impaired under cyanogenic conditions [Cipollone 2007]
Subunits in Pseudomonas aeruginosa: x * 32000, SDS-PAGE [Cipollone 2005]
Molecular weight in Pseudomonas aeruginosa: 32000 Da (x * 32000, SDS-PAGE) [Cipollone 2005]
Temperature optimum in Pseudomonas aeruginosa: 20-32 °C [Cipollone 2004]; 20-32 °C (broad) [Cipollone 2005]
Cloning in Pseudomonas aeruginosa: expression in Escherichia coli [Cipollone 2005]
Names used in Pseudomonas aeruginosa: r-RhdA [Cipollone 2005]

Protein in Acinetobacter calcoaceticus: studied in [Vandenbergh 1980]; lwoffi [Aird 1987]
Reaction and mechanism in Acinetobacter calcoaceticus: thiosulfate + cyanide = sulfite + thiocyanate + H+ (double displacement mechanism) [Aird 1987]
Natural substrates and products in Acinetobacter calcoaceticus: thiosulfate + cyanide -> sulfite + thiocyanate [Vandenbergh 1980, Aird 1987]
Substrates and products in Acinetobacter calcoaceticus: thiosulfate + 2-mercaptoethanol -> ? (20% of the activity with cyanide) [Aird 1987]; thiosulfate + a thiol -> ? (single displacement mechanism) [Aird 1987]; thiosulfate + D,L-homocysteine -> ? (19% of the activity with cyanide) [Aird 1987]; thiosulfate + dithiothreitol -> ? [Aird 1987]; thiosulfate + glutathione -> ? (20% of the activity with cyanide) [Aird 1987]; thiosulfate + L-cysteine -> ? (12% of the activity with cyanide) [Aird 1987]; thiosulfate + N-acetyl-L-cysteine -> ? (5% of the activity with cyanide) [Aird 1987]
Activators (+) in Acinetobacter calcoaceticus: 2-mercaptoethanol (enhances activity) [Vandenbergh 1980]; L-cysteine (enhances activity) [Vandenbergh 1980]; reduced glutathione (enhances activity) [Vandenbergh 1980]
Inhibitors (-) in Acinetobacter calcoaceticus: iodoacetate [Vandenbergh 1980]; NEM [Vandenbergh 1980]; p-chloromercuribenzoate (10 mM, 5% inhibition) [Vandenbergh 1980]; SDS [Vandenbergh 1980]; SO32- [Vandenbergh 1980]; Triton X-100 (slight) [Vandenbergh 1980]
KM in Acinetobacter calcoaceticus: 0.03 mM for CN- (17°C, pH 8.5) [Aird 1987]; 3.2 mM for thiosulfate (17°C, pH 8.5) [Aird 1987]
Specific activity in Acinetobacter calcoaceticus: 70 µmol/min/mg (QAE-Sephadex column II) [Vandenbergh 1980]
Localisation in Acinetobacter calcoaceticus: soluble [Vandenbergh 1980]
Subunits in Acinetobacter calcoaceticus: monomer (1 * 35000, SDS-PAGE) [Vandenbergh 1980]; monomer (1 * 17000, SDS-PAGE) [Aird 1987]
Molecular weight in Acinetobacter calcoaceticus: 35000 Da (gel filtration) [Vandenbergh 1980]; 17000 Da (1 * 17000, SDS-PAGE) [Aird 1987]
pH optimum in Acinetobacter calcoaceticus: 8-8.5 [Vandenbergh 1980]
Temperature optimum in Acinetobacter calcoaceticus: 50 °C [Vandenbergh 1980]
Thermal stability in Acinetobacter calcoaceticus: 50 °C (rapid denaturation above) [Vandenbergh 1980]
Storage in Acinetobacter calcoaceticus: -20°C, several months [Vandenbergh 1980]
Purification in Acinetobacter calcoaceticus: lwoffi [Aird 1987]

Protein in Camelus dromedarius: studied in [Al-Qarawi 2001]; comparison of enzyme activity with several tissues of sheep, cattle, goat, horse, dog, chicken and human [Aminlari 2007]
Natural substrates and products in Camelus dromedarius: thiosulfate + cyanide -> sulfite + thiocyanate [Al-Qarawi 2001]
Specific activity in Camelus dromedarius: 0.01 µmol/min/mg (abomasum and intestine) [Al-Qarawi 2001]; 0.016 µmol/min/mg (omasum) [Al-Qarawi 2001]; 0.017 µmol/min/mg (spleen) [Al-Qarawi 2001]; 0.018 µmol/min/mg (rumen) [Al-Qarawi 2001]; 0.02 µmol/min/mg (muscle) [Al-Qarawi 2001]; 0.027 µmol/min/mg (kidney) [Al-Qarawi 2001]; 0.183 µmol/min/mg (liver) [Al-Qarawi 2001]; 0.05 µmol/min/mg (enzyme from muscle, pH 9.2, 37°C) [Aminlari 2007]; 0.07 µmol/min/mg (enzyme from stomach, pH 9.2, 37°C) [Aminlari 2007]; 0.08 µmol/min/mg (enzyme from kidney, pH 9.2, 37°C) [Aminlari 2007]; 0.13 µmol/min/mg (enzyme from brain, pH 9.2, 37°C) [Aminlari 2007]; 0.24 µmol/min/mg (enzyme from lung, pH 9.2, 37°C) [Aminlari 2007]; 0.28 µmol/min/mg (enzyme from rumen, pH 9.2, 37°C) [Aminlari 2007]; 1.7 µmol/min/mg (enzyme from liver, pH 9.2, 37°C) [Aminlari 2007]
Source tissue in Camelus dromedarius: abomasum [Al-Qarawi 2001]; intestine [Al-Qarawi 2001]; kidney [Al-Qarawi 2001]; liver [Al-Qarawi 2001, Aminlari 2007]; muscle [Al-Qarawi 2001]; omasum [Al-Qarawi 2001]; rumen [Al-Qarawi 2001]; spleen [Al-Qarawi 2001]; brain [Aminlari 2007]; epithelium (of rumen) [Aminlari 2007]; kidney (cortex and medula) [Aminlari 2007]; lung [Aminlari 2007]; muscle (and muscular layer of rumen) [Aminlari 2007]; stomach [Aminlari 2007]

Protein in Arabidopsis thaliana: STR1 (O64530), STR2 (Q24JL3), STR15 (Q38853), STR16 (Q39129), STR18 (Q9FKW8) [Bauer 2002]; studied in [Bartels 2007]; STR16 (Q39129) (single-domain sulfurtransferase) [Cornilescu 2006]; STR1 (O64530) (cf. EC 2.8.1.2) [Hoefler 2016]
Natural substrates and products in Arabidopsis thaliana: thiosulfate + cyanide -> sulfite + thiocyanate [Bauer 2002]
Substrates and products in Arabidopsis thaliana: cyanide + 3-mercaptopyruvate -> ? [Bauer 2002]; 3-mercaptopyruvate + 2 glutathione -> pyruvate + glutathione disulfide [Hoefler 2016]; thiosulfate + glutathione -> sulfite + glutathione disulfide [Hoefler 2016]
KM in Arabidopsis thaliana: 0.7 mM for thiosulfate (pH 9) [Bauer 2002]; 1.1 mM for thiosulfate (pH 9) [Bauer 2002]; 3.7 mM for 3-Mercaptopyruvate (pH 9) [Bauer 2002]; 7.4 mM for thiosulfate (pH 9) [Bauer 2002]; 35.4 mM for 3-Mercaptopyruvate (pH 9) [Bauer 2002]; 51.7 mM for 3-Mercaptopyruvate (pH 9) [Bauer 2002]
kcat in Arabidopsis thaliana: 0.7 s-1 for 3-Mercaptopyruvate (pH 9) [Bauer 2002]; 1.2 s-1 for 3-Mercaptopyruvate (pH 9) [Bauer 2002]; 2.8 s-1 for thiosulfate (pH 9) [Bauer 2002]; 4 s-1 for thiosulfate (pH 9) [Bauer 2002]; 10.7 s-1 for thiosulfate (pH 9) [Bauer 2002]; 54 s-1 for 3-Mercaptopyruvate (pH 9) [Bauer 2002]
Function in Arabidopsis thaliana: metabolism (a mitochondrial sulfur catabolic pathway catalyzes the complete oxidation of L-cysteine to pyruvate and thiosulfate. After transamination to 3-mercaptopyruvate, the sulfhydryl group from L-cysteine is transferred to glutathione by sulfurtransferase Str1 and oxidized to sulfite by the sulfur dioxygenase Ethe1. Sulfite is then converted to thiosulfate by addition of a second persulfide group by sulfurtransferase 1. This pathway is most relevant during early embryo development and for vegetative growth under light-limiting conditions) [Hoefler 2016]; physiological function (embryo development of the thiosulfate sulfurtransferase Str1/sulfur dioxygenase Ethe1 double mutant is comparable with Str1 mutant lines and severyl impaired in comparison to wild-type. Embryogenesis is severely delayed in Str1 mutants and the Ethe1/Str1 double mutant) [Hoefler 2016]
Localisation in Arabidopsis thaliana: mitochondrion [Hoefler 2016]
Variants in Arabidopsis thaliana: C332S (mutation leads to higher rigidity of the molecule) [Bartels 2007]; C339V (no conformational changes) [Bartels 2007]; recombinant expression of enzyme with and without the elongated linker sequence. The elongated linker is essential for correct conformation and stability [Bartels 2007]
Crystal structure in Arabidopsis thaliana: solution structure of enzyme detected by NMR spectroscopy. Enzyme contains an additional beta-hairpin not found in other rhodaneses. the enzyme atically active domain belongs to the CDC25 class of phosphatases, sulfide dehydrogenases and stress proteins [Cornilescu 2006]
Cloning in Arabidopsis thaliana: expression in Escherichia coli [Bauer 2002]
Names used in Arabidopsis thaliana: STR1 [Bartels 2007]; AT1G79230 [Hoefler 2016]

Protein in Manihot esculenta: studied in [Westley 1973, Boey 1976]
Reaction and mechanism in Manihot esculenta: thiosulfate + cyanide = sulfite + thiocyanate + H+ (mechanism) [Westley 1973]
Natural substrates and products in Manihot esculenta: thiosulfate + cyanide <=> sulfite + thiocyanate (overview: function of the enzyme in certain bacterial species) [Westley 1973]; thiosulfate + cyanide -> sulfite + thiocyanate [Boey 1976]
Substrates and products in Manihot esculenta: alkyl sulfinate + cyanide <=> ? [Westley 1973]; aryl sulfinate + cyanide -> ? [Westley 1973]; no substrates: dithiols which oxidize to cyclic disulfides having more than 5 ring members, i.e. larger than the dithiolane ring of oxidized lipoate [Westley 1973]; thiosulfate + borohydride -> ? [Westley 1973]; thiosulfate + cyanide <=> sulfite + thiocyanate [Westley 1973]; thiosulfate + dithionite -> ? [Westley 1973]; thiosulfate + sulfite <=> sulfite + thiosulfate [Westley 1973]; thiosulfonate + cyanide -> ? [Westley 1973]
Inhibitors (-) in Manihot esculenta: CN- [Westley 1973]; dithioerythritol [Westley 1973]; dithiothreitol [Westley 1973]; SO32- [Westley 1973]; 2-mercaptoethanol [Boey 1976]
Specific activity in Manihot esculenta: 0.63 µmol/min/mg (preparative PAGE) [Boey 1976]
Localisation in Manihot esculenta: chloroplast [Westley 1973]
Source tissue in Manihot esculenta: leaf [Boey 1976]
Subunits in Manihot esculenta: dimer (alphabeta, 1 * 16000 + 1 * 17000, SDS-PAGE) [Boey 1976]
Molecular weight in Manihot esculenta: 16000 Da (alphabeta, 1 * 16000 + 1 * 17000, SDS-PAGE) [Boey 1976]; 17000 Da (alphabeta, 1 * 16000 + 1 * 17000, SDS-PAGE) [Boey 1976]; 33000 Da (sedimentation data) [Boey 1976]

Protein in Starkeya novella: studied in [Westley 1973, Fukumori 1989]
Reaction and mechanism in Starkeya novella: thiosulfate + cyanide = sulfite + thiocyanate + H+ (mechanism) [Westley 1973]
Natural substrates and products in Starkeya novella: thiosulfate + cyanide <=> sulfite + thiocyanate (overview: function of the enzyme in certain bacterial species) [Westley 1973]; thiosulfate + cyanide -> sulfite + thiocyanate [Fukumori 1989]
Substrates and products in Starkeya novella: alkyl sulfinate + cyanide <=> ? [Westley 1973]; aryl sulfinate + cyanide -> ? [Westley 1973]; no substrates: dithiols which oxidize to cyclic disulfides having more than 5 ring members, i.e. larger than the dithiolane ring of oxidized lipoate [Westley 1973]; thiosulfate + borohydride -> ? [Westley 1973]; thiosulfate + cyanide <=> sulfite + thiocyanate [Westley 1973]; thiosulfate + dithionite -> ? [Westley 1973]; thiosulfate + sulfite <=> sulfite + thiosulfate [Westley 1973]; thiosulfonate + cyanide -> ? [Westley 1973]
Inhibitors (-) in Starkeya novella: CN- [Westley 1973]; dithioerythritol [Westley 1973]; dithiothreitol [Westley 1973]; SO32- [Westley 1973]; 2-mercaptoethanol (weak) [Fukumori 1989]
KM in Starkeya novella: 0.3 mM for CN- [Fukumori 1989]; 1 mM for thiosulfate [Fukumori 1989]
Subunits in Starkeya novella: dimer [Westley 1973]; dimer (alpha2, 2 * 38000, SDS-PAGE) [Fukumori 1989]
Molecular weight in Starkeya novella: 38000 Da (alpha2, 2 * 38000, SDS-PAGE) [Fukumori 1989]; 78000 Da (gel filtration) [Fukumori 1989]
pH optimum in Starkeya novella: 7-8.5 [Fukumori 1989]

Protein in Azotobacter vinelandii: studied in [Pagani 1993, Spallarossa 2003, Pagani 2000, Melino 2003, Kudlicki 1997, Melino 2004]; rhdA (P52197) [Bordo 2000]
Reaction and mechanism in Azotobacter vinelandii: thiosulfate + cyanide = sulfite + thiocyanate + H+ (double displacement mechanism) [Pagani 1993]
Natural substrates and products in Azotobacter vinelandii: thiosulfate + cyanide -> sulfite + thiocyanate [Pagani 1993, Spallarossa 2003, Pagani 2000, Melino 2003, Kudlicki 1997, Bordo 2000]
Substrates and products in Azotobacter vinelandii: thiosulfate + dihydrolipoate -> ? [Pagani 1993]
Inhibitors (-) in Azotobacter vinelandii: E-4-ethyl-2-[E-hydroxyimino]-5-nitro-3-hexenamide (dithithreitol prevents enzyme inhibition and fully restores enzyme activity) [Spallarossa 2003]; S-nitroso-glutathione (dithiothreitol prevents enzyme inhibition and fully restores enzyme activity) [Spallarossa 2003]; S-nitroso-N-acetyl-penicillamine (dithithreitol prevents enzyme inhibition and fully restores enzyme activity) [Spallarossa 2003]
Specific activity in Azotobacter vinelandii: 225 µmol/min/mg (recombinant wild-type enzyme) [Pagani 2000]; 440 µmol/min/mg (T232A) [Pagani 2000]; 550 µmol/min/mg (T232K) [Pagani 2000]
Variants in Azotobacter vinelandii: T232A (increase in thiosulfate-cyanide sulfurtransferase activity and no activity with 3-mercaptopyruvate as sulfur donor) [Pagani 2000]; T232K (increase in thiosulfate-cyanide sulfurtransferase activity and no activity with 3-mercaptopyruvate as sulfur donor) [Pagani 2000]
Subunits in Azotobacter vinelandii: monomer (1 * 29000 SDS-PAGE) [Pagani 1993]
Molecular weight in Azotobacter vinelandii: 29000 Da (calculated from the amino acid composition) [Pagani 1993]
pI in Azotobacter vinelandii: 4.7-4.8 [Pagani 1993]
Stability in Azotobacter vinelandii: dithithreitol prevents enzyme inhibition by NO-donors and fully restores catalytic activity [Spallarossa 2003]
Crystal structure in Azotobacter vinelandii: composed of two identically folded domains with 13 and 21% identical residues [Kudlicki 1997]; in the sulfur-free state the catalytic Cys residue adopts two alternate conformations, catalytic mechanism relies primarily on the main-chain conformation of the 230 to 235 active-site loop and on a surrounding strong positive electrostatic field [Bordo 2000]
Cloning in Azotobacter vinelandii: overexpression in Escherichia coli M15 [Pagani 2000]; overexpression in Escherichia coli BL-21 [Melino 2003]; cloning and overexpression of the N-terminal domain of the protein [Melino 2004]
Purification in Azotobacter vinelandii: recombinant N-terminal domain [Melino 2004]

Protein in Felis catus / Oryctolagus cuniculus: studied in [Westley 1973]
Reaction and mechanism in Felis catus / Oryctolagus cuniculus: thiosulfate + cyanide = sulfite + thiocyanate + H+ (mechanism) [Westley 1973]
Natural substrates and products in Felis catus / Oryctolagus cuniculus: thiosulfate + cyanide <=> sulfite + thiocyanate (cyanide-detoxifying function) [Westley 1973]; thiosulfate + cyanide <=> sulfite + thiocyanate (overview: function of the enzyme in certain bacterial species) [Westley 1973]
Substrates and products in Felis catus / Oryctolagus cuniculus: alkyl sulfinate + cyanide <=> ? [Westley 1973]; aryl sulfinate + cyanide -> ? [Westley 1973]; no substrates: dithiols which oxidize to cyclic disulfides having more than 5 ring members, i.e. larger than the dithiolane ring of oxidized lipoate [Westley 1973]; thiosulfate + borohydride -> ? [Westley 1973]; thiosulfate + cyanide <=> sulfite + thiocyanate [Westley 1973]; thiosulfate + dithionite -> ? [Westley 1973]; thiosulfate + sulfite <=> sulfite + thiosulfate [Westley 1973]; thiosulfonate + cyanide -> ? [Westley 1973]
Inhibitors (-) in Felis catus / Oryctolagus cuniculus: CaCl2 (0.02 M, 35% inhibition) [Westley 1973]; CN- [Westley 1973]; dithioerythritol [Westley 1973]; dithiothreitol [Westley 1973]; SO32- [Westley 1973]
Localisation in Felis catus / Oryctolagus cuniculus: mitochondrion [Westley 1973]
Source tissue in Felis catus / Oryctolagus cuniculus: adrenal gland [Westley 1973]; erythrocyte [Westley 1973]; hepatoma cell (only about 20% of the activity of normal liver) [Westley 1973]; liver [Westley 1973]; in all mammalian tissues except blood and muscle [Westley 1973]

Protein in Trametes sanguinea: studied in [Oi 1973]
Natural substrates and products in Trametes sanguinea: thiosulfate + cyanide -> sulfite + thiocyanate [Oi 1973]
Substrates and products in Trametes sanguinea: thiosulfate + benzene thiosulfonate -> ? [Oi 1973]; thiosulfate + dihydrolipoate -> ? [Oi 1973]
Inhibitors (-) in Trametes sanguinea: 2-mercaptoethanol (at pH 8.0) [Oi 1973]; CN- (substrate inhibition at high concentrations) [Oi 1973]; iodoacetate [Oi 1973]; L-cysteine (at pH 8.0) [Oi 1973]; p-chloromercuribenzoate (at pH 9.5, not at pH 8.0) [Oi 1973]; sodium arsenite [Oi 1973]; Sodium borohydride (pH 8.0) [Oi 1973]; thiosulfate (substrate inhibition at high concentrations) [Oi 1973]
KM in Trametes sanguinea: 8.3 mM for thiosulfate (25°C, pH 8.5) [Oi 1973]
Specific activity in Trametes sanguinea: 15.9 µmol/min/mg (Sephadex G-100) [Oi 1973]
Source tissue in Trametes sanguinea: culture filtrate [Oi 1973]
Molecular weight in Trametes sanguinea: 51700 Da (gel filtration) [Oi 1973]
pH optimum in Trametes sanguinea: 7.5-8.5 [Oi 1973]
pH range in Trametes sanguinea: 6-11 (pH 6.0: about 75% of activity maximum, pH 11.0: about 70% of activity maximum) [Oi 1973]
pI in Trametes sanguinea: 5.1 [Oi 1973]
pH stability in Trametes sanguinea: 4-8 (30°C, 44 h, stable) [Oi 1973]
Thermal stability in Trametes sanguinea: 70 °C (10 min, pH 5.0, stable up to) [Oi 1973]

Protein in Methanosarcina mazei: studied in [Turkowsky 1991]
Natural substrates and products in Methanosarcina mazei: thiosulfate + cyanide -> sulfite + thiocyanate [Turkowsky 1991]
Activators (+) in Methanosarcina mazei: dihydrolipoate (increases activity at low concentrations) [Turkowsky 1991]; dithioerythritol (maximal activation at 0.005 mM, inhibition above) [Turkowsky 1991]; glutathione (increases activity at low concentrations) [Turkowsky 1991]; L-cysteine (0.01 mM enhances activity maximally, 0.2 mM: 29% inhibition) [Turkowsky 1991]
Inhibitors (-) in Methanosarcina mazei: dithioerythritol (maximal activation at 0.005 mM, inhibition above) [Turkowsky 1991]; DL-dihydrolipoate (activation of the enzyme at 0.001 mM, inhibition above 0.0025 mM) [Turkowsky 1991]; glutathione (activation of the enzyme with a maximum at 0.005-0.02 mM, inhibition above) [Turkowsky 1991]; L-cysteine (0.01 mM enhances activity maximally, 0.2 mM: 29% inhibition) [Turkowsky 1991]; lipoate [Turkowsky 1991]; N-bromosuccinimide [Turkowsky 1991]; SO32- [Turkowsky 1991]
KM in Methanosarcina mazei: 0.53 mM for thiosulfate (40°C, pH 9.5) [Turkowsky 1991]; 1.57 mM for CN- (40°C, pH 9.5) [Turkowsky 1991]
Localisation in Methanosarcina mazei: soluble [Turkowsky 1991]
pH optimum in Methanosarcina mazei: 11 [Turkowsky 1991]
Temperature optimum in Methanosarcina mazei: 60 °C [Turkowsky 1991]
pH stability in Methanosarcina mazei: 9-13 (stable) [Turkowsky 1991]
Thermal stability in Methanosarcina mazei: 50 °C (20 min, stable up to, without stabilizer) [Turkowsky 1991]; 60 °C (20 min, stable up to, thiosulfate as stabilizer) [Turkowsky 1991]

Protein in Bos indicus: studied in [Al-Qarawi 2001]
Natural substrates and products in Bos indicus: thiosulfate + cyanide -> sulfite + thiocyanate [Al-Qarawi 2001]
Specific activity in Bos indicus: 0.003 µmol/min/mg (intestine) [Al-Qarawi 2001]; 0.008 µmol/min/mg (abomasum) [Al-Qarawi 2001]; 0.033 µmol/min/mg (rumen) [Al-Qarawi 2001]; 0.046 µmol/min/mg (omasum) [Al-Qarawi 2001]; 0.59 µmol/min/mg (muscle) [Al-Qarawi 2001]; 0.67 µmol/min/mg (spleen) [Al-Qarawi 2001]; 0.88 µmol/min/mg (kidney) [Al-Qarawi 2001]; 1.25 µmol/min/mg (liver) [Al-Qarawi 2001]
Localisation in Bos indicus: cytosol [Al-Qarawi 2001]; mitochondrion [Al-Qarawi 2001]
Source tissue in Bos indicus: abomasum [Al-Qarawi 2001]; intestine [Al-Qarawi 2001]; kidney [Al-Qarawi 2001]; liver [Al-Qarawi 2001]; muscle [Al-Qarawi 2001]; omasum [Al-Qarawi 2001]; rumen [Al-Qarawi 2001]; spleen [Al-Qarawi 2001]

Protein in Mycobacterium tuberculosis: studied in [Witholt 2008]; cysA1 (P9WHF9) (cf. EC 2.8.1.2) [Meza 2019]
Natural substrates and products in Mycobacterium tuberculosis: thiosulfate + cyanide -> sulfite + thiocyanate (thiocyanate is less toxic than cyanide) [Witholt 2008]
Substrates and products in Mycobacterium tuberculosis: thiosulfate + cyanide -> sulfite + thiocyanate [Witholt 2008, Meza 2019]; 3-mercaptopyruvate + cyanide -> pyruvate + thiocyanate [Meza 2019]
KM in Mycobacterium tuberculosis: 1.66 mM for cyanide (pH 8.0, 37°C) [Meza 2019]; 2.89 mM for thiosulfate (pH 8.0, 37°C) [Meza 2019]
Subunits in Mycobacterium tuberculosis: dimer (2 * 31015, calculated from sequence) [Meza 2019]
Molecular weight in Mycobacterium tuberculosis: 74000 Da (gel filtratioin) [Meza 2019]
Thermal stability in Mycobacterium tuberculosis: 58.3 °C (melting temperature) [Meza 2019]
Crystal structure in Mycobacterium tuberculosis: sitting-drop vapour-diffusion method [Witholt 2008]; structure of CysA2 at 2.29 A shows two alpha/beta domains. The N domain is inactive, whereas the C domain is responsible for the catalytic activity. The conserved catalytic cysteine of the active site is Cys233 [Meza 2019]
Cloning in Mycobacterium tuberculosis: expression of His6-Rv3117 in Escherichia coli BL21-DE3 [Witholt 2008]
Purification in Mycobacterium tuberculosis: HisTrap column [Witholt 2008]
Application in Mycobacterium tuberculosis: pharmacology (target for developing a tuberculosis drug) [Witholt 2008]; medicine (CysA2 interacts with pulmonary cells, and it is capable to activate macrophages and dendritic cells) [Meza 2019]
Names used in Mycobacterium tuberculosis: CysA3 [Witholt 2008]; MtbCysA3 (rhodanese-like thiosulfate sulfurtransferase protein) [Witholt 2008]; CysA2 [Meza 2019]; Rv0815 [Meza 2019]

Protein in Gallus gallus: studied in [Pallini 1991, Al-Qarawi 2001]; comparison of enzyme activity with several tissues of sheep, cattle, goat, camel, horse, dog, chicken and human [Aminlari 2007]
Natural substrates and products in Gallus gallus: thiosulfate + cyanide -> sulfite + thiocyanate [Pallini 1991, Al-Qarawi 2001]
Specific activity in Gallus gallus: 0.092 µmol/min/mg (kidney) [Al-Qarawi 2001]; 0.214 µmol/min/mg (liver) [Al-Qarawi 2001]; 0.314 µmol/min/mg (liver) [Al-Qarawi 2001]; 0.426 µmol/min/mg (kidney) [Al-Qarawi 2001]; 0.01 µmol/min/mg (enzyme from lung, pH 9.2, 37°C) [Aminlari 2007]; 0.08 µmol/min/mg (enzyme from kidney, pH 9.2, 37°C) [Aminlari 2007]; 0.31 µmol/min/mg (enzyme from liver, pH 9.2, 37°C) [Aminlari 2007]
Source tissue in Gallus gallus: kidney [Al-Qarawi 2001]; liver [Al-Qarawi 2001, Aminlari 2007]; brain [Aminlari 2007]; epithelium (of rumen) [Aminlari 2007]; kidney (cortex and medula) [Aminlari 2007]; lung [Aminlari 2007]; muscle (and muscular layer of rumen) [Aminlari 2007]; stomach [Aminlari 2007]

Protein in Rana temporaria: studied in [Wrobel 1984, Wrobel 2000]
Natural substrates and products in Rana temporaria: thiosulfate + cyanide -> sulfite + thiocyanate [Wrobel 1984, Wrobel 2000]
Substrates and products in Rana temporaria: cysteine + cyanide -> cyanoalanine + H2S [Wrobel 2000]; thiocystine + cyanide -> ? [Wrobel 2000]
KM in Rana temporaria: 26.9 mM for thiosulfate (mitochondrial enzyme) [Wrobel 1984]
Localisation in Rana temporaria: cytosol [Wrobel 1984]; mitochondrion [Wrobel 1984]
Source tissue in Rana temporaria: liver [Wrobel 1984, Wrobel 2000]
Molecular weight in Rana temporaria: 9000 Da (gel filtration, mitochondria) [Wrobel 1984]; 20300 Da (gel filtration, cytosol) [Wrobel 1984]
pH optimum in Rana temporaria: 6.5 (mitochondria) [Wrobel 1984]; 7.5 (cytosol) [Wrobel 1984]
Temperature optimum in Rana temporaria: 30 °C (mitochondria) [Wrobel 1984]; 35 °C (cytosol) [Wrobel 1984]
pI in Rana temporaria: 5 (isoelectrophoresis in polyacrylamide gels, cytosol) [Wrobel 1984]; 5.3 (isoelectrophoresis in polyacrylamide gels, mitochondria) [Wrobel 1984]
Purification in Rana temporaria: partial [Wrobel 1984]

Protein in Calliphoridae: studied in [Westley 1973]
Reaction and mechanism in Calliphoridae: thiosulfate + cyanide = sulfite + thiocyanate + H+ (mechanism) [Westley 1973]
Natural substrates and products in Calliphoridae: thiosulfate + cyanide <=> sulfite + thiocyanate (overview: function of the enzyme in certain bacterial species) [Westley 1973]
Substrates and products in Calliphoridae: alkyl sulfinate + cyanide <=> ? [Westley 1973]; aryl sulfinate + cyanide -> ? [Westley 1973]; no substrates: dithiols which oxidize to cyclic disulfides having more than 5 ring members, i.e. larger than the dithiolane ring of oxidized lipoate [Westley 1973]; thiosulfate + borohydride -> ? [Westley 1973]; thiosulfate + cyanide <=> sulfite + thiocyanate [Westley 1973]; thiosulfate + dithionite -> ? [Westley 1973]; thiosulfate + sulfite <=> sulfite + thiosulfate [Westley 1973]; thiosulfonate + cyanide -> ? [Westley 1973]
Inhibitors (-) in Calliphoridae: CN- [Westley 1973]; dithioerythritol [Westley 1973]; dithiothreitol [Westley 1973]; SO32- [Westley 1973]
Source tissue in Calliphoridae: larva [Westley 1973]; pupa [Westley 1973]

References:
[Pagani 1993] Pagani, S.; Sessa, G.; Sessa, F.; Colnaghi, R. Properties of Azotobacter vinelandii rhodanese (1993), Biochem. Mol. Biol. Int., 29, 595-604.
[Wrobel 1984] Wrobel, M.; Frendo, J. Comparison of some molecular and catalytic properties of mitochondrial and cytosolic rhodanese and mercaptopyruvate sulphurtransferase from frog (Rana temporaria) liver (1984), Bull. Pol. Acad. Sci. Biol. Sci., 32, 303-313.
[Westley 1973] Westley, J. Rhodanese (1973), Adv. Enzymol. Relat. Areas Mol. Biol., 39, 327-368.
[Boey 1976] Boey, C.G.; Yeoh, H.H.; Chew, M.Y. Purification of tapioca leaf rhodanese (1976), Phytochemistry, 15, 1343-1344.
[Oi 1973] Oi, S. Purification and some properties of Trametes sanguinea rhodanese (1973), Agric. Biol. Chem., 37, 629-635.
[Pallini 1991] Pallini, R.; Guazzi, G.C.; Cannella, C.; Cacace, M.G. Cloning and sequence analysis of the human liver rhodanese: comparison with the bovine and chicken enzymes (1991), Biochem. Biophys. Res. Commun., 180, 887-893.
[Vandenbergh 1980] Vandenbergh, P.A.; Berk, R.S. Purification and characterization of rhodanese from Acinetobacter calcoaceticus (1980), Can. J. Microbiol., 26, 281-286.
[Fukumori 1989] Fukumori, Y.; Hoshiko, K.; Yamanaka, T. Purification and some properties of thiosulphate-cleaving enzyme from Thiobacillus novellus (1989), FEMS Microbiol. Lett., 65, 159-164.
[Turkowsky 1991] Turkowsky, A.; Blotevogel, K.H.; Fischer, U. Properties of a soluble thiosulfate sulfur transferase (rhodanese) of the marine methanogen Methanosarcina frisia (1991), FEMS Microbiol. Lett., 81, 251-256.
[Aird 1987] Aird, B.A.; Heinrikson, R.L.; Westley, J. Isolation and characterization of a prokaryotic sulfurtransferase (1987), J. Biol. Chem., 262, 17327-17335.
[Bauer 2002] Bauer, M.; Papenbrock, J. Identification and characterization of single-domain thiosulfate sulfurtransferases from Arabidopsis thaliana (2002), FEBS Lett., 532, 427-431.
[Spallarossa 2003] Spallarossa, A.; Forlani, F.; Pagani, S.; Salvati, L.; Visca, P.; Ascenzi, P.; Bolognesi, M.; Bordo, D. Inhibition of Azotobacter vinelandii rhodanese by NO-donors (2003), Biochem. Biophys. Res. Commun., 306, 1002-1007.
[Pagani 2000] Pagani, S.; Forlani, F.; Carpen, A.; Bordo, D.; Colnaghi, R. Mutagenic analysis of Thr-232 in rhodanese from Azotobacter vinelandii highlighted the differences of this prokaryotic enzyme from the known sulfurtransferases (2000), FEBS Lett., 472, 307-311.
[Melino 2003] Melino, S.; Cicero, D.O.; Orsale, M.; Forlani, F.; Pagani, S.; Paci, M. Azotobacter vinelandii rhodanese: Selenium loading and ion interaction studies (2003), Eur. J. Biochem., 270, 4208-4215.
[Wrobel 2000] Wrobel, M.; Papla, B. Rhodanese activity and total sulfur content in frog and mouse liver (2000), Folia Histochem. Cytobiol., 38, 11-17.
[Kudlicki 1997] Kudlicki, W.; Coffman, A.; Kramer, G.; Hardesty, B. Renaturation of rhodanese by translational elongation factor (EF) Tu. Protein refolding by EF-Tu flexing (1997), J. Biol. Chem., 272, 32206-32210.
[Bordo 2000] Bordo, D.; Deriu, D.; Colnaghi, R.; Carpen, A.; Pagani, S.; Bolognesi, M. The crystal structure of a sulfurtransferase from Azotobacter vinelandii highlights the evolutionary relationship between the rhodanese and phosphatase enzyme families (2000), J. Mol. Biol., 298, 691-704.
[Al-Qarawi 2001] Al-Qarawi, A.A.; Mousa, H.M.; Ali, B.H. Tissue and intracellular distribution of rhodanese and mercaptopyruvate sulfurtransferase in ruminants and birds (2001), Vet. Res., 32, 63-70.
[Cipollone 2004] Cipollone, R.; Bigotti, M.G.; Frangipani, E.; Ascenzi, P.; Visca, P. Characterization of a rhodanese from the cyanogenic bacterium Pseudomonas aeruginosa (2004), Biochem. Biophys. Res. Commun., 325, 85-90.
[Cipollone 2005] Cipollone, R.; Ascenzi, P.; Frangipani, E.; Visca, P. Cyanide detoxification by recombinant bacterial rhodanese (2005), Chemosphere, 63, 942-949.
[Melino 2004] Melino, S.; Cicero, D.O.; Forlani, F.; Pagani, S.; Paci, M. The N-terminal rhodanese domain from Azotobacter vinelandii has a stable and folded structure independently of the C-terminal domain (2004), FEBS Lett., 577, 403-408.
[Cipollone 2007] Cipollone, R.; Frangipani, E.; Tiburzi, F.; Imperi, F.; Ascenzi, P.; Visca, P. Involvement of Pseudomonas aeruginosa rhodanese in protection from cyanide toxicity (2007), Appl. Environ. Microbiol., 73, 390-398.
[Bartels 2007] Bartels, A.; Forlani, F.; Pagani, S.; Papenbrock, J. Conformational studies on Arabidopsis sulfurtransferase AtStr1 with spectroscopic methods (2007), Biol. Chem., 388, 53-59.
[Aminlari 2007] Aminlari, M.; Malekhusseini, A.; Akrami, F.; Ebrahimnejad, H. Cyanide-metabolizing enzyme rhodanese in human tissues: comparison with domestic animals (2007), Comp. Clin. Pathol., 16, 47-51.
[Cornilescu 2006] Cornilescu, G.; Vinarov, D.A.; Tyler, E.M.; Markley, J.L.; Cornilescu, C.C. Solution structure of a single-domain thiosulfate sulfurtransferase from Arabidopsis thaliana (2006), Protein Sci., 15, 2836-2841.
[Witholt 2008] Witholt, S.J.; Sankaranarayanan, R.; Garen, C.R.; Cherney, M.M.; Cherney, L.T.; James, M.N. Expression, purification, crystallization and preliminary X-ray analysis of Rv3117, a probable thiosulfate sulfurtransferase (CysA3) from Mycobacterium tuberculosis (2008), Acta Crystallogr. Sect. F, 64, 541-544.
[Hoefler 2016] Hoefler, S.; Lorenz, C.; Busch, T.; Brinkkoetter, M.; Tohge, T.; Fernie, A.R.; Braun, H.P.; Hildebrandt, T.M. Dealing with the sulfur part of cysteine four enzymatic steps degrade l-cysteine to pyruvate and thiosulfate in Arabidopsis mitochondria (2016), Physiol. Plant., 157, 352-366 .
[Meza 2019] Meza, A.; Cambui, C.; Moreno, A.; Fessel, M.; Balan, A. Mycobacterium tuberculosis CysA2 is a dual sulfurtransferase with activity against thiosulfate and 3-mercaptopyruvate and interacts with mammalian cells (2019), Sci. Rep., 9, 16791 .